Man2-GlcNAc-PP-undecaprenol (cpd32020) in ModelSEED biochemistry

formula C75H123NO22P2, charge -2, mass 1452.738; SMILES CC(=O)N[C@H]1[C@@H](OP(=O)([O-])OP(=O)([O-])OC/C=C(/C)CC/C=C(/C)CC/C=C(/C)CC/C=C(/C)CC/C=C(/C)CC/C=C(/C)CC/C=C(/C)CC/C=C(/C)CC/C=C(\C)CC/C=C(\C)CCC=C(C)C)O[C@H](CO)[C@@H](O)[C@@H]1O[C@H]1O[C@H](CO)[C@@H](O)[C@H](O[C@H]2O[C@H](CO)[C@@H](O)[C@H](O)[C@@H]2O)[C@@H]1O; InChIKey WEOMLABQFSVBKP-PARKMBRWSA-L

Synonyms: alpha-D-Man-(1->3)-alpha-D-Man-(1->3)-alpha-D-GlcNAc-PP-Und; alpha-D-mannosyl-(1->3)-alpha-D-mannosyl-(1->3)-N-acetyl-alpha-D-glucosaminyl-diphospho-ditrans,octacis-undecaprenol

MetaCyc CPD-20068

Formed in:
- GDP-mannose + Man-GlcNAc-PP-undecaprenol <=> GDP + H+ + Man2-GlcNAc-PP-undecaprenol (rxn42607, EC 2.4.1.349)
Consumed in:
- GDP-mannose + Man2-GlcNAc-PP-undecaprenol <=> GDP + H+ + Man3-GlcNAc-PP-undecaprenol (rxn46588)